# Beta-hexosaminidase S complex
Organism: Mus musculus
Complex Portal accession: CPX-691
Also called: HEX S complex
Assembly: Homodimer

Hydrolyses the terminal non-reducing N-acetyl-D-hexosamine residues, such as N-acetylglucosamine and N-acetylgalactosamine, which are beta-linked to oligosaccharides, glycolipids, glycoproteins, and glycosaminoglycans (GAGs). Facilitates the degradation of GAGs in lysosomes of the central and peripheral nervous system. Member of the Family 20 glycoside hydrolases (glycosidase). Active on water-soluble and amphiphilic glycoconjugates such as sulfated GAG fragments, and the sulfated glycosphingolipid SM2 (CHEBI:90163). Works in association with the GM2A protein (Q60648) and enhanced by the presence of anionic phospholipids, such as bis(monoacylglycero)phosphate.

Gene Ontology: beta-N-acetylhexosaminidase complex (GO:1905379); lysosomal lumen (GO:0043202); glycosaminoglycan metabolic process (GO:0030203); beta-N-acetylhexosaminidase activity (GO:0004563)

Components:
Hexa (Beta-hexosaminidase subunit alpha, UniProt P29416), 2 copies

EC: 3.2.1.52
Evidence: biological system reconstruction evidence based on homology evidence used in manual assertion (ECO:0005610)
References: PMID 16698036, PMID 25645918, PMID 11707436, PMID 6458607